MNXR160162: reaction in the MetaNetX namespace

Reaction: (3R)-3-hydroxydecanoyl-[acp] (MNXM1093086) + NAD(+) (MNXM8) = 3-oxo-decanoyl-[acp] (MNXM1093446) + NADH (MNXM10)
Not balanced or not checked.
Compounds:
- (3R)-3-hydroxydecanoyl-[acp] (MNXM1093086; biggM:h3decacp)
- NAD(+) (MNXM8; chebi:57540), C21H26N7O14P2, charge -1, SMILES NC(=O)C1=CC=C[N+]([C@@H]2O[C@H](COP(=O)([O-])OP(=O)([O-])OC[C@H]3O[C@@H](N4C=NC5=C4N=CN=C5N)[C@H](O)[C@@H]3O)[C@@H](O)[C@H]2O)=C1
- 3-oxo-decanoyl-[acp] (MNXM1093446; biggM:o3xodecacp)
- NADH (MNXM10; chebi:57945), C21H27N7O14P2, charge -2, SMILES NC(=O)C1=CN([C@@H]2O[C@H](COP(=O)([O-])OP(=O)([O-])OC[C@H]3O[C@@H](N4C=NC5=C4N=CN=C5N)[C@H](O)[C@@H]3O)[C@@H](O)[C@H]2O)C=CC1

The same reaction in each source database:
- BiGG ODEC2: Nicotinamide adenine dinucleotide + (3R)-3-hydroxydecanoyl-[acp] = H+ + Nicotinamide adenine dinucleotide - reduced + 3-oxo-decanoyl-[acp]
